MNXR163479: reaction in the MetaNetX namespace

Reaction: L-sepiapterin = (6R)-6-lactoyl-5,6,7,8-tetrahydropterin
Not balanced or not checked.
Compounds:
- L-sepiapterin (MNXM1002; chebi:194527), C9H11N5O3, charge 0, SMILES C[C@H](O)C(=O)C1=NC2=C(N=C(N)NC2=O)NC1
- (6R)-6-lactoyl-5,6,7,8-tetrahydropterin (MNXM1902; metacycM:6-LACTOYL-5678-TETRAHYDROPTERIN), C9H13N5O3, charge 0, SMILES C[C@H](O)C(=O)[C@H]1CNC2=C(N1)C(=O)NC(N)=N2

The same reaction in each source database:
- KEGG R11766: 6-Lactoyl-5,6,7,8-tetrahydropterin <=> Sepiapterin
